integrase hypothetical protein (PA3142)

Organism: Pseudomonas aeruginosa PAO1
Location: Cytoplasmic
General function: DNA integration
Specific function: nucleic acid binding, transferase activity, transferring glycosyl groups

Gene Ontology
Function: nucleic acid binding; transferase activity, transferring glycosyl groups
Process: DNA integration